Reaction: H+ + NADPH + 15-Keto-prostaglandin F2alpha <-> NADP+ + 13,14-Dihydro-15-keto-prostaglandin F2alpha (SABIO-RK)
MetaNetX Reaction: MNXR129131
Rhea Reaction: 50588 50589 50591 50590

Mus musculus: 15-oxoprostaglandin 13-oxidase (EC 1.3.1.48).
  - NADPH + 15-Keto-prostaglandin F2alpha + H+ => NADP+ + 13,14-Dihydro-15-keto-prostaglandin F2alpha; rate law Michaelis-Menten; recombinant; pH 7.4, 37 °C; Vmax 3.848e-06 ± 9.5e-08 katal g^-1, Km(15-Keto-prostaglandin F2alpha) 0.0001088 ± 1.39e-05 M, kcat/Km(15-Keto-prostaglandin F2alpha) 2267 ± 56.67 M^-1 s^-1, concentration(NADPH) 0.0005 M, kcat 0.2467 ± 0.006667 s^-1
Also curated for: Mus musculus EC 1.3.1.48 15-oxoprostaglandin 13-oxidase (PMID 17449869).